Pathway figure: Gis1 and Rph1 Regulate Glycerol and Acetate Metabolism in Glucose Depleted Yeast Cells
Paper: Gis1 and Rph1 Regulate Glycerol and Acetate Metabolism in Glucose Depleted Yeast Cells. Jakub Orzechowski Westholm, et al. PLoS One. 2012;7(2):e31577. PMC3283669, F1
Candidate Mus musculus genes, from OCR of the figure and alias matching: tor, Idh1, Git1

Caption: Arrows represent activation and cross-bars represent inhibition. The TOR, PKA and Sch9 pathways transmit nutrient signals to Gis1, Msn2 and Msn4 by controlling the nuclear localization of the Rim15 protein kinase, but there is evidence that the PKA and Sch9 pathways also transmit signals that are independent of Rim15. Gis1, Msn2 and Msn4 activate gene expression through PDS and STRE motifs in the promoters of their target genes. The DNA damage checkpoint pathway inhibits Gis1 and Rph1, which repress the PHR1 gene through a STRE motif in its promoter. Our results presented here show that Rph1 also functions together with Gis1 downstream of the nutrient sensing pathways.
